# Ku antigen-YY1-alphaMyHC promoter complex

Organism: Homo sapiens
Source: CORUM
Purification: anti bait coimmunoprecipitation; electrophoretic mobility supershift assay
Reference: PMID 15367688

Ku complex binds to the human alphaMyHC promoter and represses alphaMyHC expression. Ku70 and YY1 protein levels are increased in patients with heart failure.

Subunits (3):
- XRCC6 (X-ray repair cross complementing 6): X-ray repair cross-complementing protein 6
- XRCC5 (X-ray repair cross complementing 5): X-ray repair cross-complementing protein 5
- YY1 (YY1 transcription factor): Transcriptional repressor protein YY1

Synonyms: Ku70-Ku80-YY1-alphaMyHC promoter complex
Functions: DNA binding; nucleus; negative regulation of DNA-templated transcription
Disease: Human heart failure
